MNXR120157: ellagitannin acyl esterase

Reaction: D-glucose (MNXM1364061) + 4 H(+) (MNXM1) + 2 4,4',5,5',6,6'-hexahydroxydiphenate (MNXM36017) = Pedunculagin (MNXM73025) + 4 H2O (WATER)
Mass and charge balanced.

The same reaction in each source database:
- MetaCyc RXN-16521 (ellagitannin acyl esterase): pedunculagin + 4 H2O = 2 hexahydroxydiphenic acid + D-glucopyranose + 4 H+
- ModelSEED rxn47832 (ellagitannin acyl esterase): 4 H2O + Pedunculagin = D-Glucose + 3 H+ + 2 3,4,5,3',4',5'-hexahydroxydiphenate
